Abcg2, Abcb1a, Abcb1b mouse PMID:28216407
Organism: Mus musculus
Type: Gene Ontology causal activity model
Gene products: Abcb1a, Abcb1b, Abcg2

Activities:
1. activity of Abcg2 [genetic interaction: PMID 28216407]
   is causally upstream of or within step 2 (response to toxic substance) [genetic interaction: PMID 28216407]
2. response to toxic substance
   input: cyclophosphamide [PMID 28216407]
   occurs in: ovary [PMID 28216407]
3. activity of Abcb1a [genetic interaction: PMID 28216407]
   is causally upstream of or within step 4 (response to toxic substance) [genetic interaction: PMID 28216407]
4. response to toxic substance
   input: cyclophosphamide [PMID 28216407]
   occurs in: ovary [PMID 28216407]
5. activity of Abcb1b [genetic interaction: PMID 28216407]
   is causally upstream of or within step 6 (response to toxic substance) [genetic interaction: PMID 28216407]
6. response to toxic substance
   input: cyclophosphamide [PMID 28216407]
   occurs in: ovary [PMID 28216407]
7. activity of Abcg2 [genetic interaction: PMID 28216407]
   is causally upstream of or within female gonad development [genetic interaction: PMID 28216407]
8. activity of Abcb1a [genetic interaction: PMID 28216407]
   is causally upstream of or within female gonad development [genetic interaction: PMID 28216407]
9. activity of Abcb1b [genetic interaction: PMID 28216407]
   is causally upstream of or within female gonad development [genetic interaction: PMID 28216407]